Organism: Micrococcineae
Source: RegPrecise 3
Regulator type: Transcription factor
Regulation mode: repressor
Genomes: Arthrobacter sp. FB24 (5 genes); Janibacter sp. HTCC2649 (7 genes); Brachybacterium faecium DSM 4810 (3 genes); Arthrobacter chlorophenolicus A6 (5 genes); Beutenbergia cavernae DSM 12333 (3 genes)
Most common sites: CTGGGAAAGCGCATTCCCAC, CATGGCAAGCGCTTTCCCGA, TCGGGAAAGCGCTTGCCATG, GTGGGAATGCGCTTTCCCAG, TGCGGAGAGCGCTTTCCGCT, AGCGGAAAGCGCTCTCCGCA

Regulated gene orthologs, most conserved first:
- SCO2752 (Predicted glucose-fructose oxidoreductase): 5 of 5 genomes (Arth_2425, JNB_06214, Bfae_29090, Achl_2179, Bcav_3365)
- SCO2751 (Conserved hypothetical protein, potentially related to sugar utilization): 5 of 5 genomes (Arth_2424, JNB_06219, Bfae_29080, Achl_2178, Bcav_3366)
- SCO2750 (Predicted sugar phosphate isomerases/epimerase): 5 of 5 genomes (Arth_2423, JNB_06224, Bfae_29070, Achl_2177, Bcav_3367)
- Arth_2426 (Sugar utilization transctriptional regulator, LacI family): 3 of 5 genomes (Arth_2426, JNB_06194, Achl_2180)

Regulog: Arth_2426 - Micrococcineae
Biological process: Sugar utilization
Regulator family: LacI
